Automatic matches of the figure's words to Homo sapiens gene names (unchecked): TLR4, NFKB1, RELA, SYT1, GORASP1, WNK1, IL6, NGF, HSPA1A, HSPA4, CHUK, IKBKB

Caption: Schematic representation of exosome-mediated inflammatory response in BEAS-2B cells. Serum-derived exosomes from HDM group induces the transformation of bronchial epithelial cells into pro-inflammatory bronchial epithelia by activating the TLR4-NF-κB pathway via HSP70. HDM, house dust mite; IL-6, interleukin-6; NGF, nerve growth factor; TLR4, toll-like receptor 4; HSP70, heat shock protein 70; p-, phosphorylated.
Paper: Serum-derived exosomes from house dust mite-sensitized guinea pigs contribute to inflammation in BEAS-2B cells via the TLR4-NF-κB pathway. Chao Liu, et al. Mol Med Rep. 2021 Nov;24(5):747. PMC8436231, F8
Pathway figure: Serum-derived exosomes from house dust mite-sensitized guinea pigs contribute to inflammation in BEAS-2B cells via the TLR4-NFKB pathway
